MNXR170393: reaction in the MetaNetX namespace

Reaction: (2E)-decenoyl-[ACP] (MNXM1091250) + NADH (MNXM10) = decanoyl-[ACP] (MNXM1091251) + NAD(+) (MNXM8)
Not balanced or not checked.
Compounds:
- (2E)-decenoyl-[ACP] (MNXM1091250; rheaG:9639)
- NADH (MNXM10; chebi:57945), C21H27N7O14P2, charge -2, SMILES NC(=O)C1=CN([C@@H]2O[C@H](COP(=O)([O-])OP(=O)([O-])OC[C@H]3O[C@@H](N4C=NC5=C4N=CN=C5N)[C@H](O)[C@@H]3O)[C@@H](O)[C@H]2O)C=CC1
- decanoyl-[ACP] (MNXM1091251; rheaG:9640)
- NAD(+) (MNXM8; chebi:57540), C21H26N7O14P2, charge -1, SMILES NC(=O)C1=CC=C[N+]([C@@H]2O[C@H](COP(=O)([O-])OP(=O)([O-])OC[C@H]3O[C@@H](N4C=NC5=C4N=CN=C5N)[C@H](O)[C@@H]3O)[C@@H](O)[C@H]2O)=C1

The same reaction in each source database:
- Rhea 54936: (2E)-decenoyl-[ACP] + NADH + H(+) = decanoyl-[ACP] + NAD(+)
